# keren
KEGG ortholog K16691
Symbol: KRN

[Pathways]
  MAPK signaling pathway - fly (map04013)
  Hippo signaling pathway - fly (map04391)

[Genes in model organisms]
  Drosophila melanogaster (fruit fly): Krn

[Cross-references]
  GO: 0005154

[References]
  Reich A and Shilo BZ. Keren, a new ligand of the Drosophila epidermal growth factor receptor, undergoes two modes of cleavage. EMBO J 21:4287-96 (2002) doi:10.1093/emboj/cdf439
